An enzyme

The enzyme described above: Transferred to 4.99.1.6
EC 4.2.1.29
Class: Lyases > Carbon-oxygen lyases > Hydro-lyases

Comment
  Transferred entry: indoleacetaldoxime dehydratase. Now EC 4.99.1.6, indoleacetaldoxime dehydratase. The enzyme was classified incorrectly as a C-O lyase when the bond broken is a N-O bond

History
  EC 4.2.1.29 created 1965, deleted 2004
